Reaction: O-acetyl-L-homoserine (MNXM1371312) [side 1] = O-acetyl-L-homoserine (MNXM1371312) [side 2]
Mass and charge balanced. Transport between compartments.
Compounds:
- O-acetyl-L-homoserine (MNXM1371312; chebi:57716), C6H11NO4, charge 0, SMILES CC(=O)OCC[C@H]([NH3+])C(=O)[O-]

The same reaction in each source database:
- ModelSEED: O-Acetyl-L-homoserine [inside] = O-Acetyl-L-homoserine [outside]

Names: TR_met575_c_p

Source identifiers: ModelSEED rxn33254
MetaNetX MNXR180288
